Caption: Our proposed pathway: UVB exposure leads to increased COX-2 expression which results in increased PGE2 production. PGE2 binds and activates its G-protein coupled receptor, EP2. Upon the binding of PGE2, Gαs binds to Axin resulting in the release of GSK3β from the phosphorylation/destruction complex. Concurrently, the Gβγ subunits stimulate Akt, through PI3K, leading to the phosphorylation and inactivation of GSK3β. This allows for stabilization and accumulation of β-catenin which translocates to the nucleus and activates transcription of target genes, such as AXIN2. Activation of β-catenin signaling could contribute to the proliferative response of keratinocytes to UVB radiation.
Paper: UVB Radiation-Induced β-catenin Signaling is Enhanced by COX-2 Expression in Keratinocytes. Kimberly A. Smith, et al. Mol Carcinog. ;51(9):734-745. PMC4440547, Figure 7
Pathway figure: UVB Radiation-Induced Beta-catenin Signaling is Enhanced by COX-2 Expression in Keratinocytes
